Involvement of the cholinergic system in gintonin-mediated anti-Alzheimer’s disease (AD) through LPA receptor activation
Oral Administration of Gintonin Attenuates Cholinergic Impairments by Scopolamine, Amyloid-β Protein, and Mouse Model of Alzheimer’s Disease. Hyeon-Joong Kim, et al. Mol Cells. 2015 Sep 30;38(9):796-805. PMC4588723, F7

Schematic diagram of the involvement of the cholinergic system in gintonin-mediated anti-Alzheimer’s disease (AD) through LPA receptor activation. In our previous report, we showed that gintonin attenuated amyloid plaque formation and ameliorated learning and memory dysfunctions (Hwang et al., 2012). In this study, we found that gintonin stimulates the cholinergic systems by acetylcholine release and the increase of ChAT expression and protective effects against acute Aβ-induced and long-term cholinergic dysfunctions in the transgenic AD animal model. Gintonin-mediated activation of LPA receptors could be coupled to anti-AD effects via dual actions of the non-amyloidogenic pathway and modulations of the cholinergic system in the brain according to the described pathways.

Possible Homo sapiens genes, matched automatically to the figure's text: PLCB4, PLCB3, PLCG2, APP, FGFR3, LPA, PLCD4, ASS1, PLCG1, PLCB1, PLCB2, PLCE1, PLCZ1, PLCD1, PLCD3
